One subsystem of Published model iPP668, a genome-scale metabolic model of an organism that the file does not name: 12 reactions.
The model file names no subsystems; reactions are grouped by the subsystem or pathway that their identifiers have in BiGG, VMH, KEGG or MetaCyc, so a group may be only a fragment of its pathway.

1. L aminoadipate semialdehyde dehydrogenase  NADPH, EC 1.2.1.95, 1.2.1.
   L2aadp + atp + h + nadph -> L2aadp6sa + amp + nadp + ppi  (cytoplasm)

2. Saccharopine dehydrogenase  NADP  L glutamate forming, EC 1.5.1.10, 1.5.1.9
   L2aadp6sa + glu-L + h + nadph <-> h2o + nadp + saccrp-L  (cytoplasm)

3. Saccharopine dehydrogenase  NAD  L lysine forming, EC 1.5.1.7
   h2o + nad + saccrp-L <-> akg + h + lys-L + nadh  (cytoplasm)

4. L aminoadipate semialdehyde dehydrogenase  NADH, EC 1.2.1.31
   L2aadp + atp + h + nadh -> L2aadp6sa + amp + nad + ppi  (cytoplasm)

5. L-allo-threonine dehydrogenase, EC 1.1.1.381
   athr-L + nadp <-> 2aobut + h + nadph  (cytoplasm)

6. Homoserine kinase, EC 2.7.1.39
   atp + hom-L -> adp + h + phom  (cytoplasm)

7. Threonine synthase, EC 4.2.3.1
   h2o + phom -> pi + thr-L  (cytoplasm)

8. 2 methylcitrate dehydratase  mitochondrial
   hcit <-> b124tc + h2o  (mitochondria)

9. Homoacontinate hydratase  mitochondrial, EC 4.2.1.114, 4.2.1.36
   b124tc + h2o <-> hicit  (mitochondria)

10. Homoisocitrate dehydrogenase, EC 1.1.1.155, 1.1.1.286, 1.1.1.87
   hicit + nad <-> h + nadh + oxag  (mitochondria)

11. Non enzymatic reaction, EC 1.1.1.286, 1.1.1.87
   h + oxag <-> 2oxoadp + co2  (mitochondria)

12. L threonine deaminase  mitochondrial, EC 4.3.1.19
   thr-L -> 2obut + nh4  (mitochondria)

Subsystem: Threonine and Lysine Metabolism